SynGO synapse annotation of Cxadr
GO-CAM causal activity model. Organism: Mus musculus.
Rationale: Figure 2: "Since increased LTP suggests a synaptic function of CAR, we went on to study the ultrastructure of CAR KO synapses in electron microscopy. We found an unchanged PSD length, synapse area, number of docked vesicles and vesicle density; however, the number of vesicles near the active zone (within 150 nm from active zone) was reduced in the CAR KO (Fig. 2A-F). In order to further investigate the presynaptic effect of CAR deletion, we measured miniature excitatory postsynaptic currents (mEPSC). In hippocampal slices from ~3.5 week-old CAR KO mice the mEPSC frequency was increased compared to control animals, suggesting that CAR negatively regulates spontaneous neurotransmission (Fig. 2G,H). Of note, the mEPSC amplitude, a measure for postsynaptic neurotransmitter receptor strength, was unchanged in CAR KO versus control mice (Fig. 2I). The same applies to the rise and decay times of mEPSCs (Supplement Fig. 2A-C)." Figure 3: "The increased frequency of miniature EPSC led us to investigate if CAR might also affect evoked vesicle exocytosis and recycling. Here, we used live-cell imaging of cultured hippocampal neurons from CAR KO and control mice expressing synaptophysin-pHluorin, a chimera between the synaptic vesicle protein synaptophysin and pH-sensitive super ecliptic pHluorin (pH-sensitive GFP). Interestingly, recycling synaptic vesicles from CAR KO neurons underwent significantly faster endocytosis and re-acidification (Fig. 3C,D), consistent with the partial resistance of slices from CAR KO mice to synaptic rundown and fatigue. These results suggest that loss of CAR is associated with a mild increase in stimulation-induced exocytosis and a significant facilitation of synaptic vesicle protein endocytosis.". Experimental description: M&M: "CARlox/lox mice have been previously described73 and were mated with CamKIIα-Cre transgenics to generate a brain specific CAR KO model."
Gene products: Cxadr

Annotated activities:
1. activity of Cxadr [cell-based assay, electron microscopy, genetically encoded fluorescent electrophysiology assay, knockout, patch-clamp recording: PMID 31043663]
   part of: regulation of synaptic vesicle endocytosis (occurs in glutamatergic synapse (part of hippocampal formation)) [PMID 31043663]